C1a-C1a:C1c+*-*+C2c:*-*; C1a-C1b:*-O2b:C1c-C2b; C1c-C2b:C1a-*:C1a+C2y-C1b+C2c; C2x-C1x:*-*:C1x+C2y-C1x+C2y; C2x-C2a:C2y-*:C2y-C2y; C2y-C2c:C2x+*-*+C1a:C1c+C1x-C2b+C1b
KEGG reaction class RC01495 (atom-type changes at the reaction centre, the different atoms and the matched atoms)

## Substrate-product pairs
  (-)-Abietadiene / Copalyl diphosphate

## Reactions
  Copalyl diphosphate <=> (-)-Abietadiene + Diphosphate (R06301)

## Pathways
  Diterpenoid biosynthesis (rn00904)
  Metabolic pathways (rn01100)
  Biosynthesis of secondary metabolites (rn01110)

## Orthologs
  abietadiene/neoabietadiene/copalyl diphosphate synthase [EC:4.2.3.18 4.2.3.132 5.5.1.12] (K12927)
